pectin degradation locus of Bacteroides thetaiotaomicron VPI-5482 (PUL0665)

Experimentally studied polysaccharide utilization locus (dbCAN-PUL).
Substrate: pectin
Direction: degradation
Organism: Bacteroides thetaiotaomicron VPI-5482
Genome: NC_004663.1, 3852033-3868605
Loci: BT_3043-BT_3049 (BT3043-BT3049)
Evidence: UHPLC-MS, RNA-seq, RT-qPCR
PMID: 34420703
CAZyme families: GH18,GH30_4
Paper: Discrete genetic loci in human gut Bacteroides thetaiotaomicron confer pectin metabolism. 34420703, Carbohydr Polym. 2021 Nov 15;272:118534. doi: 10.1016/j.carbpol.2021.118534. Epub 2021 Aug 6.

Although the polysaccharide utilization loci (PULs) activated by pectin have been defined, due to the complex of side-chain structure, the degradative mechanisms still remain vague. Thus, we hypothesize that there may have other specific PULs to target pectin. Here, we characterize loci-encoded proteins expressed by Bacteroides thetaiotaomicron (BT) that are involved in the pectin capturing, importation, de-branching and degradation into monosaccharides. Totally, four PULs contain ten enzymes and four glycan binding proteins which including a novel surface enzyme and a surface glycan binding protein are identified. Notably, PUL2 and PUL3 have not been reported so far. Further, we show that the degradation products support the growth of other Bacteroides spp. and probiotics. In addition, genes involved in this process are conservative in other Bacteroides spp. Our results further highlight the contribution of Bacteroides spp. to metabolism the pectic network.

Genes in order:

BT_RS15430, 1-1587 (-): CAZyme, GH30_4
BT_RS15435, 1839-2726 (-): DUF4361 domain-containing protein
BT_RS15440, 2775-4757 (-): RagB/SusD family nutrient uptake outer membrane protein
BT_RS15445, 4797-7892 (-): transporter, TC 1.B.14.6.1
BT_RS15450, 7915-9216 (-): IPT/TIG domain-containing protein
BT_RS15455, 9571-12258 (-): hypothetical protein
BT_RS15460, 12443-16573 (+): transcription factor, Mga,HTH_AraC,DBD-SUPERFAMILY + 0035607,DBD-SUPERFAMILY + 0035607
BT_RS15465, 16542-16573 (-): CAZyme, GH18